MNXR121311: 5a,11a-dehydrotetracycline reductase

Reaction: 5a,11a-dehydrooxytetracycline + a reduced factor 420 = an oxidized factor 420 + oxytetracycline
Not balanced or not checked.
Compounds:
- 5a,11a-dehydrooxytetracycline (MNXM10345; chebi:133012), C22H22N2O9, charge 0, SMILES C[NH+](C)[C@@H]1C([O-])=C(C(N)=O)C(=O)[C@@]2(O)C(=O)C3=C([C@H](O)[C@@H]12)[C@](C)(O)C1=CC=CC(O)=C1C3=O
- a reduced factor 420 (MNXM5291; metacycM:Reduced-Factor-F420), C19H22N3O11P*, charge -1, SMILES [*]C(=O)[C@H](C)OP(=O)([O-])OC[C@@H](O)[C@@H](O)[C@@H](O)CN1C2=CC(O)=CC=C2CC2=C1NC(=O)NC2=O
- an oxidized factor 420 (MNXM737667; metacycM:Oxidized-Factor-F420), C19H20N3O11P*, charge -1, SMILES [*]C(=O)[C@H](C)OP(=O)([O-])OC[C@@H](O)[C@@H](O)[C@@H](O)CN1C2=CC(O)=CC=C2C=C2C(=O)NC(=O)N=C21
- oxytetracycline (MNXM741185; chebi:133011), C22H24N2O9, charge 0, SMILES C[NH+](C)[C@@H]1C([O-])=C(C(N)=O)C(=O)[C@@]2(O)C(O)=C3C(=O)C4=C(O)C=CC=C4[C@@](C)(O)[C@H]3[C@H](O)[C@@H]12
EC numbers: 1.3.98.4 (5a,11a-dehydrotetracycline reductase)

The same reaction in each source database:
- MetaCyc RXN-17975: 5a,11a-dehydrooxytetracycline + a reduced factor 420 => oxytetracycline + an oxidized factor 420
- ModelSEED rxn45932: 5a,11a-Dehydrooxytetracycline + Reduced-Factor-F420 = H+ + Oxytetracycline + Oxidized-Factor-F420
